multiple organisms: enzymatic reactions outside pathways, EC 1.14 (part 4 of 4)

Source: MetaCyc

Reactions (part 4 of 4):
- an N1-methyladenine in DNA + 2-oxoglutarate + oxygen => an adenine in DNA + CO2 + formaldehyde + succinate (EC 1.14.11.33; RXN-18737)
   enzyme: N1-methyladenine demethylase [Escherichia coli], encoded by alkB (b2212); cofactors: Fe2+; inhibited by quercetin, 2-mercaptoglutarate; located in cytosol
- 5-methyl-N-(4-nitrophenyl)-1-oxo-1λ4-thiophene-2-carboxamide + NADPH + oxygen + H+ => 5-methyl-N-(4-nitrophenyl)-1,1-dioxo-1λ6-thiophene-2-carboxamide + NADP+ + H2O (EC 1.14.13.-; RXN-18717)
   enzyme: FAD-containing monooxygenase EthA [Mycobacterium tuberculosis], encoded by ethA (Rv3854c); located in inner membrane (sensu Actinobacteria), cytosol, cell wall (sensu Actinobacteria)
- epi-cholestanol + oxygen + a reduced [NADPH-hemoprotein reductase] => (22α)-hydroxy-cholestanol + H2O + an oxidized [NADPH-hemoprotein reductase] (EC 1.14.14.178; RXN-7878)
   enzyme: cholestanol hydroxylase [Arabidopsis thaliana], encoded by CYP90B1 (At3g50660)
- a [glycerolipid]-palmitoleate + oxygen + 2 ferrocytochrome b5 + 2 H+ => a [glycerolipid]-(9Z,12E)-hexadecadienoate + 2 H2O + 2 ferricytochrome b5 (EC 1.14.19.34; RXN-16163)
   enzyme: palmitoleoyl-lipid Δ12-conjugase [Vernicia fordii], encoded by FADX (Q9SP61); located in endoplasmic reticulum
- a primary alkyl sulfate ester + oxygen + 2-oxoglutarate => an aldehyde + succinate + CO2 + sulfate + H+ (EC 1.14.11.77; RXN-17674)
   enzyme: primary alkyl sulfate ester sulfatase [Mycobacterium tuberculosis], encoded by P9WKZ1 (Rv3406); located in cytosol, inner membrane (sensu Actinobacteria)
   enzyme: alkyl sulfate sulfatase [Pseudomonas putida], encoded by atsK (Q9WWU5); cofactors: Fe2+
- a dihydrocarvone + NADPH + H+ + oxygen => a 4-isopropenyl-7-methyloxepan-2-one + NADP+ + H2O (EC 1.14.13.105; RXN-9390)
   enzyme: dihydrocarvone monooxygenase, gene not recorded (protein monocyclic monoterpene ketone monooxygenase)
- a [protein]-L-lysine + 2-oxoglutarate + oxygen => a [protein]-(3S)-3-hydroxy-L-lysine + succinate + CO2 (EC 1.14.11.63; RXN-20177)
   enzyme: peptidyl-lysine 3-dioxygenase [Homo sapiens], encoded by JMJD7 (P0C870); cofactors: Fe2+
- (1S)-1,25-dihydroxy-24-oxocalciol + 2 reduced  adrenodoxin + oxygen + 2 H+ => (1S)-1,23,25-trihydroxy-24-oxocalciol + 2 oxidized adrenodoxin + H2O (EC 1.14.15.16; RXN-14053)
   enzyme: 25-hydroxyvitamin D3 (25(OH)D3) 24-hydroxylase [Rattus norvegicus], encoded by Cyp24a1 (Q09128)
   enzyme: oxocalciol hydroxylase [Homo sapiens], encoded by CYP24A1 (Q07973)
- a C21-steroid + oxygen + a reduced [NADPH-hemoprotein reductase] => a 21-hydroxy-C21-steroid + H2O + an oxidized [NADPH-hemoprotein reductase] (EC 1.14.14.16; STEROID-21-MONOOXYGENASE-RXN)
   enzyme: cytochrome p450 XXIB [Homo sapiens], encoded by CYP21A2 (P08686); located in membrane, endoplasmic reticulum
- butan-2-one + oxygen + NADH + H+ => ethyl acetate + NAD+ + H2O (EC 1.14.13.M32; RXN-17576)
   enzyme: butan-2-one monooxygenase (ethyl acetate-forming), gene not recorded
   enzyme: enzyme [Pseudomonas veronii], encoded by mekA
- gibberellin A15 (closed lactone form) + oxygen + 2-oxoglutarate => gibberellin A37 (closed lactone form) + succinate + CO2 (EC 1.14.11.-; RXN-7680)
   enzyme: gibberellin-15(closed lactone form),2-oxoglutarate:oxygen oxidoreductase (3β-hydroxylating) [Arabidopsis thaliana], encoded by GA3ox1 (At1g15550)
- androst-4-ene-3,17-dione + 2 reduced ferredoxin [iron-sulfur] cluster + oxygen + 2 H+ => 1α-hydroxyandrost-4-ene-3,17-dione + 2 oxidized ferredoxin [iron-sulfur] cluster + H2O (EC 1.14.15.19; RXN-17521)
   enzyme: androstenedione 1α hydroxylase [Sorangium cellulosum So ce56], encoded by A9FDB7 (sce1588)
- (+)-columbianetin + a reduced [NADPH-hemoprotein reductase] + oxygen => angelicin + acetone + an oxidized [NADPH-hemoprotein reductase] + 2 H2O (EC 1.14.14.148; RXN-9689)
   enzyme: angelicin synthase [Pastinaca sativa], encoded by CYP71AJ4 (C0SJS3)
- laurate + a reduced [NADPH-hemoprotein reductase] + oxygen => 11-hydroxydodecanoate + an oxidized [NADPH-hemoprotein reductase] + H2O (EC 1.14.14.-; RXN-11340)
   enzyme: laurate 11-monooxygenase, gene not recorded
- β-zeacarotene + oxygen + 2 reduced ferredoxin [iron-sulfur] cluster + 2 H+ => hydroxy-β-zeacarotene + H2O + 2 oxidized ferredoxin [iron-sulfur] cluster (EC 1.14.15.-; RXN-8039)
   enzyme: Beta-carotene 3-hydroxylase 1, chloroplastic [Arabidopsis thaliana], encoded by β-OHase 1 (At4g25700)
- benzoate + a reduced [NADPH-hemoprotein reductase] + oxygen => salicylate + an oxidized [NADPH-hemoprotein reductase] + H2O (EC 1.14.14.-; RXN-11271)
   enzyme: benzoic acid 2-hydroxylase, gene not recorded; inhibited by carbon monoxide
- 3,4-dinitrotoluene + oxygen + NADH => 4-methyl-6-nitrocatechol + nitrite + NAD+ (EC 1.14.12.23; RXN-16799)
   enzyme: 3,4-dinitrotoluene 1,2-dioxygenase [Comamonas sp. JS765], encoded by nbzAb (Q8RTL5) + nbzAd (Q8RTL3) + nbzAc (Q8RTL4); cofactors: a Rieske [2Fe-2S] iron-sulfur cluster, FAD
   enzyme: nitroarene dioxygenase [Comamonas sp. JS765], encoded by nbzAa
- putrescine + oxygen + NADPH + H+ => 2-hydroxyputrescine + H2O + NADP+ (EC 1.14.13.M64; RXN-18734)
   enzyme: putrescine 2-hydroxylase [Bordetella bronchiseptica], encoded by put2H (BB1906)
- a flavanone + a reduced [NADPH-hemoprotein reductase] + oxygen => a 2-hydroxyflavanone + an oxidized [NADPH-hemoprotein reductase] + H2O (EC 1.14.14.162; RXN-19645)
   enzyme: flavanone 2-hydroxylase [Oryza sativa], encoded by CYP93G2 (Os06g0102100)
- phenazine-1-carboxylate + NADH + oxygen + 2 H+ => phenazin-1-ol + NAD+ + CO2 + H2O (EC 1.14.13.218; RXN-17175)
   enzyme: phenazine-1-carboxylate 1-monooxygenase [Pseudomonas aeruginosa], encoded by phzS (PA4217); cofactors: FAD
- an N1-methyladenine in RNA + 2-oxoglutarate + oxygen => an adenine in RNA + CO2 + formaldehyde + succinate (EC 1.14.11.54; RXN-21233)
   enzyme: Alpha-ketoglutarate-dependent dioxygenase AlkB [Escherichia coli], encoded by alkB (b2212); located in cytosol
- albendazole + oxygen + a reduced [NADPH-hemoprotein reductase] => hydroxyalbendazole + H2O + an oxidized [NADPH-hemoprotein reductase] (EC 1.14.14.74; RXN-19052)
   enzyme: albendazole monooxygenase (hydroxylating) [Homo sapiens], encoded by CYP2J2 (P51589)
- (2R)-naringenin + 2-oxoglutarate + oxygen => (-)-dihydrokaempferol + succinate + CO2 (EC 1.14.20.6; RXN-14981)
   enzyme: (3R)-naringenin 3-dioxygenase [Citrus unshiu], encoded by FLS (Q9ZWQ9)
- 4-ketotorulene + oxygen + a reduced unknown electron carrier => 3-hydroxy-4-ketotorulene + H2O + an oxidized unknown electron carrier (EC 1.14.99.-; RXN-8218)
   enzyme: β-ring carotenoid 3-hydroxylase [Xanthophyllomyces dendrorhous], encoded by crtS (Q3HR17)
- fuscofusarin + NAD(P)H + H+ + oxygen => dimeric 9-hydroxyrubrofusarin-fuscofusarin + NAD(P)+ + H2O (EC 1.14.13.-; RXN-16930)
   enzyme: fuscofusarin 9'-hydroxylase [Gibberella zeae], encoded by aurF (FG02327); cofactors: FAD
- ambiguine I + 2-oxoglutarate + oxygen + chloride + H+ => ambiguine E + succinate + CO2 + H2O (EC 1.14.20.14; RXN-19289)
   enzyme: ambiguine I chlorinase [Fischerella ambigua UTEX 1903], encoded by ambO5 (V5TDH1); cofactors: Fe2+
- a methyl-branched lipid + 2 reduced ferredoxin [iron-sulfur] cluster + oxygen + 2 H+ => an ω-hydroxy-methyl-branched lipid + H2O + 2 oxidized ferredoxin [iron-sulfur] cluster (EC 1.14.15.14; RXN-16852)
   enzyme: methyl-branched lipid ω-hydroxylase [Mycobacterium tuberculosis], encoded by cyp124 (Rv2266)
- 1-hydroxy-2-naphthoate + NAD(P)H + oxygen + 2 H+ => naphthalene-1,2-diol + NAD(P)+ + H2O + CO2 (EC 1.14.13.135; RXN-12763)
   enzyme: 1-hydroxy-2-naphthoate hydroxylase, gene not recorded (protein 1-hydroxy-2-naphthoate hydroxylase monomer); cofactors: FAD
- pyrrole-2-carboxylate + NADH + H+ + oxygen => 5-hydroxypyrrole-2-carboxylate + NAD+ + H2O (EC 1.14.13.130; RXN-12222)
   enzyme: pyrrole-2-carboxylate monooxygenase, gene not recorded (protein pyrrole-2-carboxylate monooxygenase monomer); cofactors: FAD
   enzyme: pyrrole-2-carboxylate monooxygenase [Rhodococcus jostii], encoded by RHA1_ro03853 (Q0S9Y3); cofactors: FAD
   enzyme: Pyrrole-2-carboxylate oxygenase [Arthrobacter sp. PY1], encoded by AAur_0618 (P37365)
- 2,3-dinitrotoluene + oxygen + NADH => 4-methyl-3-nitrocatechol + nitrite + NAD+ (EC 1.14.12.23; RXN-16796)
   enzyme: 2,3-dinitrotoluene 1,2-dioxygenase [Comamonas sp. JS765], encoded by nbzAb (Q8RTL5) + nbzAd (Q8RTL3) + nbzAc (Q8RTL4); cofactors: a Rieske [2Fe-2S] iron-sulfur cluster, FAD
   enzyme: nitroarene dioxygenase [Comamonas sp. JS765], encoded by nbzAa
- 1-tetracosanoyl-2-acyl-[phosphoglyceride] + oxygen + 2 ferrocytochrome b5 + 2 H+ => 1-[(15Z)-tetracos-15-enoyl]-2-acyl-[phosphoglyceride] + 2 H2O + 2 ferricytochrome b5 (EC 1.14.19.75; RXN-16237)
   enzyme: 1-(tetracosanoyl)-2-acyl-[glycerolipid] 15-desaturase [Arabidopsis thaliana], encoded by ADS2 (At2g31360)
- decyl sulfate + oxygen + 2-oxoglutarate => decanal + succinate + CO2 + sulfate + H+ (EC 1.14.11.77; RXN-20187)
   enzyme: decyl sulfate sulfatase [Pseudomonas putida], encoded by atsK (Q9WWU5); cofactors: Fe2+
- an ω-(methylsulfinyl)alkyl-glucosinolate + oxygen => an alkenyl-glucosinolate + methanesulfonate + H+ (EC 1.14.11.M8; RXN-18180)
   enzyme: n-(methylsulfinyl)alkyl glucosinolate dioxygenase [Arabidopsis thaliana], encoded by AOP2 (Q945B5)
- L-isoleucine + 2-oxoglutarate + oxygen => 31-hydroxy-L-isoleucine + succinate + CO2 (EC 1.14.11.74; RXN-21280)
   enzyme: L-isoleucine 3(1)-dioxygenase [Pantoea ananatis], encoded by hilA (PAJ_3036)
- 3-nitrotoluene + oxygen + NADH => 4-methylcatechol + nitrite + NAD+ (EC 1.14.12.23; RXN-8814)
   enzyme: 3-nitrotoluene 1,2-dioxygenase [Comamonas sp. JS765], encoded by nbzAb (Q8RTL5) + nbzAd (Q8RTL3) + nbzAc (Q8RTL4); cofactors: a Rieske [2Fe-2S] iron-sulfur cluster, FAD
   enzyme: nitroarene dioxygenase [Comamonas sp. JS765], encoded by nbzAa
- pratensein + a reduced [NADPH-hemoprotein reductase] + oxygen => 5-hydroxy-pseudobaptigenin + an oxidized [NADPH-hemoprotein reductase] + 2 H2O (EC 1.14.19.63; RXN-11547)
   enzyme: 5-hydroxy-pseudobaptigenin synthase, gene not recorded
- phenol + oxygen + NADH + H+ => hydroquinone + NAD+ + H2O (EC 1.14.13.M33; RXN-17570)
   enzyme: phenol 4-monooxygenase [Mycolicibacterium goodii], encoded by mimD (E9RFT2) + mimB (E9RFT0) + mimA (E9RFS9) + mimC (E9RFT1)
- (-)-deoxypodophyllotoxin + oxygen + a reduced [NADPH-hemoprotein reductase] => (-)-epipodophyllotoxin + H2O + an oxidized [NADPH-hemoprotein reductase] (EC 1.14.14.132; RXN-8737)
   enzyme: deoxypodophyllotoxin hydroxylase [Sinopodophyllum hexandrum], encoded by CYP82D61 (L7T723)
- isethionate + FMNH2 + oxygen => glycolaldehyde + sulfite + H2O + FMN + 2 H+ (EC 1.14.14.5; RXN-13418)
   enzyme: isethionate monooxygenase [Escherichia coli], encoded by ssuD (b0935); located in cytosol
- 2 rubrofusarin + oxygen + NAD(P)H + H+ => dimeric rubrofusarin + 2 H2O + NAD(P)+ (EC 1.14.19.-; RXN-16927)
   enzyme: dimeric rubrofusarin synthase [Gibberella zeae], encoded by gip1 (FG02328)
- ambiguine H + 2-oxoglutarate + oxygen + chloride + H+ => ambiguine A + succinate + CO2 + H2O (EC 1.14.20.14; RXN-19286)
   enzyme: ambiguine H chlorinase [Fischerella ambigua UTEX 1903], encoded by ambO5 (V5TDH1); cofactors: Fe2+
- (2E,6E)-farnesol + 2 reduced ferredoxin [iron-sulfur] cluster + oxygen + 2 H+ => (2E,6E,10E)-2,6,10-trimethyldodeca-2,6,10-triene-1,12-diol + H2O + 2 oxidized ferredoxin [iron-sulfur] cluster (EC 1.14.15.14; RXN-16849)
   enzyme: (2E,6E)-farnesol ω-hydroxylase [Mycobacterium tuberculosis], encoded by cyp124 (Rv2266)
- (2S)-sakuranetin + oxygen + a reduced [NADPH-hemoprotein reductase] => carthamidin-7-methyl ether + H2O + an oxidized [NADPH-hemoprotein reductase] (EC 1.14.14.-; RXN-14754)
   enzyme: sakuranetin 6-hydroxylase [Ocimum basilicum], encoded by CYP82D33 (M1KXD0); inhibited by (2S)-sakuranetin
   enzyme: sakuranetin 6-hydroxylase [Mentha x piperita], encoded by CYP82D62 (M1KVN4)
- heptyl sulfate + oxygen + 2-oxoglutarate => 1-heptanal + succinate + CO2 + sulfate + H+ (EC 1.14.11.77; RXN-20184)
   enzyme: heptyl sulfate sulfatase [Pseudomonas putida], encoded by atsK (Q9WWU5); cofactors: Fe2+
- pentane + oxygen + NADH + H+ => pentan-1-ol + NAD+ + H2O (EC 1.14.13.230; RXN-17640)
   enzyme: pentane monooxygenase [Thauera butanivorans], encoded by bmoD (Q8KH14) + bmoB (Q8KQE8) + bmoC (Q8KQE6) + bmoZ (Q8KQE7) + bmoY (Q8KQE9) + bmoX (Q8KQF0); cofactors: a [2Fe-2S] iron-sulfur cluster, binuclear non-heme iron cluster; inhibited by propanoate (irreversible)
- L-phenylalanine + a 5,6,7,8-tetrahydropteridine + oxygen => 3-hydroxy-L-phenylalanine + a 4a-hydroxytetrahydropteridine (EC 1.14.16.7; RXN-13555)
   enzyme: phenylalanine 3-hydroxylase [Streptomyces coeruleorubidus], encoded by pacX (F5BFC8); activated by Fe2+, L-dithiothreitol
- amylopectin + oxygen + a reduced unknown electron carrier => [(1→4)-β-D-glucosyl]n-1-(1→4)-D-glucono-1,5-lactone + amylopectin + an oxidized unknown electron carrier + H2O (EC 1.14.99.55; RXN-18085)
   enzyme: starch lytic monooxygenase [Neurospora crassa], encoded by NCU08746; cofactors: Cu2+
- butachlor + oxygen + 2 reduced ferredoxin [iron-sulfur] cluster + 2 H+ => 2-chloro-N-(2,6-diethylphenyl)acetamide + butyl formate + 2 oxidized ferredoxin [iron-sulfur] cluster + H2O (EC 1.14.15.23; RXN-17547)
   enzyme: butachlor N-butylformylase [Rhizorhabdus wittichii DC-6], encoded by cndA (HY78_30640); activated by Mg2+, Fe2+
- N-(1-phenylpropan-2-yl)hydroxylamine + oxygen + NADPH + H+ => (E)-N-(1-phenylpropan-2-ylidene)hydroxylamine + 2 H2O + NADP+ (EC 1.14.13.8; RXN-19392)
   enzyme: N-(1-phenylpropan-2-yl)hydroxylamine N-monooxygenase [Homo sapiens], encoded by FMO3 (P31513)
- campest-4-en-3-one + oxygen + a reduced [NADPH-hemoprotein reductase] => (22α)-hydroxy-campest-4-en-3-one + H2O + an oxidized [NADPH-hemoprotein reductase] (EC 1.14.14.178; RXN-4231)
   enzyme: campest-4-en-3-one hydroxylase [Arabidopsis thaliana], encoded by CYP90B1 (At3g50660)
- decan-3-one + NADPH + H+ + oxygen => heptyl propanoate + NADP+ + H2O (EC 1.14.13.M76; RXN-21011)
   enzyme: 3-decanone monooxygenase [Pseudomonas putida], encoded by ethA (PP_2805); cofactors: FAD; located in cytosol
- gibberellin A17 + 2-oxoglutarate + oxygen => gibberellin A28 + succinate + CO2 (EC 1.14.11.-; RXN-6546)
   enzyme: gibberellin A17,oxoglutarate:oxygen oxidoreductase [Cucurbita maxima], encoded by GA3ox1 (O24417)
- (+)-menthone + NADPH + H+ + oxygen => (4S,7R)-7-isopropyl-4-methyloxepan-2-one + NADP+ + H2O (EC 1.14.13.105; RXN-9442)
   enzyme: (+)-(1S,4R)-menthone monooxygenase, gene not recorded (protein monocyclic monoterpene ketone monooxygenase)
- 2-ethylhexyl sulfate + oxygen + 2-oxoglutarate => 2-ethylhexanal + succinate + CO2 + sulfate + H+ (EC 1.14.11.77; RXN-20181)
   enzyme: 2-ethylhexyl sulfate sulfatase [Mycobacterium tuberculosis], encoded by P9WKZ1 (Rv3406); located in cytosol, inner membrane (sensu Actinobacteria)
   enzyme: ethylhexyl sulfate sulfatase [Pseudomonas putida], encoded by atsK (Q9WWU5); cofactors: Fe2+
- (4S)-limonene + oxygen + 2 reduced ferredoxin [iron-sulfur] cluster + 2 H+ => (4S)-perillyl alcohol + 2 oxidized ferredoxin [iron-sulfur] cluster + H2O (EC 1.14.15.M10; RXN-20137)
   enzyme: (S)-limonene 7-monooxygenase (ferredoxin), gene not recorded
- an acyl-CoA + 2 ferrocytochrome b5 + oxygen + 2 H+ => an (11Z)-enoyl-CoA + 2 ferricytochrome b5 + 2 H2O (EC 1.14.19.5; 1.14.19.5-RXN)
   enzyme: acyl-CoA Δ11-desaturase [Trichoplusia ni], encoded by D11DS (O44390); inhibited by cyanide
   enzyme: Δ11-fatty acid desaturase [Bombyx mori], encoded by Bmpgdesat1 (BGIBMGA011563)
- styrene + oxygen + NADH + H+ => (R)-2-phenyloxirane + H2O + NAD+ (EC 1.14.13.69; RXN-17597)
   enzyme: styrene monooxygenase [Rhodococcus sp. AD45], encoded by isoD (Q9RBN9) + isoC (Q9RBP0) + isoF (Q9RBN7) + isoB (Q9RBP1) + isoE (Q9RBN8) + isoA (Q9RBP2); cofactors: binuclear non-heme iron cluster
- albendazole + oxygen + a reduced [NADPH-hemoprotein reductase] => albendazole S-oxide + H2O + an oxidized [NADPH-hemoprotein reductase] (EC 1.14.14.73; RXN-19041)
   enzyme: albendazole monooxygenase (sulfoxide-forming) [Homo sapiens], encoded by CYP2J2 (P51589)
   enzyme: albendazole monooxygenase [Homo sapiens], encoded by CYP3A4 (P08684); located in endoplasmic reticulum membrane, cytoplasm, endoplasmic reticulum
- benzoate + oxygen + a reduced [NADPH-hemoprotein reductase] => 4-hydroxybenzoate + H2O + an oxidized [NADPH-hemoprotein reductase] (EC 1.14.14.92; BENZOATE-4-MONOOXYGENASE-RXN)
   enzyme: benzoate 4-monooxygenase [Aspergillus niger], encoded by bphA (P17549); cofactors: a 5,6,7,8-tetrahydropteridine, Fe2+; activated by 2-methylbenzoate, 3-methylbenzoate; inhibited by N-ethylmaleimide, p-chloromercuribenzoate
- scopoletin + 2-oxoglutarate + oxygen => fraxetin + succinate + CO2 (EC 1.14.11.60; RXN-20027)
   enzyme: scopoletin 8-hydroxylase [Arabidopsis thaliana], encoded by S8H (At3g12900)
- dimethyl sulfide + oxygen + NADPH + H+ => dimethyl sulfoxide + H2O + NADP+ (EC 1.14.13.148; RXN-9766)
   enzyme: dimethylsulfide monooxygenase, gene not recorded (protein trimethylamine monooxygenase)
   enzyme: trimethylamine monooxygenase [Methylocella silvestris], encoded by tmm
- 4-hydroxyamphetamine + oxygen + 2 L-ascorbate + 2 H+ => 4-hydroxynorephedrine + 2 monodehydroascorbate radical + H2O (EC 1.14.17.1; RXN-19389)
   enzyme: 4-hydroxyamphetamine β-monooxygenase [Homo sapiens], encoded by DBH (P09172)
- decanoate + a reduced [NADPH-hemoprotein reductase] + oxygen => 10-hydroxydecanoate + an oxidized [NADPH-hemoprotein reductase] + H2O (EC 1.14.14.M34; RXN-11325)
   enzyme: caprate ω-hydroxylase [Petunia x hybrida], encoded by CYP76B9 (Q14T82)
- 3-oxo-4-pregnene-20-carboxyl-CoA + oxygen + 2 reduced ferredoxin [iron-sulfur] cluster + 2 H+ => 9α-hydroxy-androst-4-en-3-one-17-propanoyl-CoA + 2 oxidized ferredoxin [iron-sulfur] cluster + H2O (EC 1.14.15.30; RXN-12738)
   enzyme: 3-oxo-23,24-bisnorchol-4-en-22-CoA 9α-hydroxylase [Mycobacterium tuberculosis], encoded by kshA (Rv3526)
- 2-chloro-6-nitrotoluene + oxygen + NADH => 4-chloro-3-methylcatechol + nitrite + NAD+ (EC 1.14.12.23; RXN-16803)
   enzyme: 2-chloro-6-nitrotoluene 1,2-dioxygenase [Comamonas sp. JS765], encoded by nbzAb (Q8RTL5) + nbzAd (Q8RTL3) + nbzAc (Q8RTL4); cofactors: a Rieske [2Fe-2S] iron-sulfur cluster, FAD
   enzyme: nitroarene dioxygenase [Comamonas sp. JS765], encoded by nbzAa
- gibberellin A25 + 2-oxoglutarate + oxygen => gibberellin A46 + succinate + CO2 (EC 1.14.11.-; RXN-6543)
   enzyme: gibberellin A25 hydroxylase [Cucurbita maxima], encoded by GA3ox1 (O24417)
- γ-butyrobetaine + oxygen + NAD(P)H + H+ => succinate semialdehyde + trimethylamine + NAD(P)+ + H2O (EC 1.14.13.239; RXN-18258)
   enzyme: γ-butyrobetaine monooxygenase [Escherichia coli], encoded by yeaW (b1802) + yeaX (b1803); located in cytosol
   enzyme: γ-butyrobetaine monooxygenase, gene not recorded (protein carnitine monooxygenase β subunit + carnitine monooxygenase α subunit)
   enzyme: carnitine monooxygenase [Escherichia coli str. K-12 substr. DH10B], encoded by yeaW, yeaX
- an N3-methylcytosine in DNA + 2-oxoglutarate + oxygen => a cytosine in DNA + CO2 + formaldehyde + succinate + H+ (EC 1.14.11.33; RXN-18738)
   enzyme: N3-methylcytosine demethylase [Escherichia coli], encoded by alkB (b2212); cofactors: Fe2+; located in cytosol
- 2-((2-(1,3-dioxan-2-yl)ethyl)thio)-5-phenyl-1,3,4-oxadiazole + NADPH + oxygen + H+ => 2-[2-(1,3-dioxan-2-yl)ethanesulfinyl]-5-phenyl-1,3,4-oxadiazole + NADP+ + H2O (EC 1.14.13.-; RXN-18718)
   enzyme: 2-((2-(1,3-dioxan-2-yl)ethyl)thio)-5-phenyl-1,3,4-oxadiazole S-monooxygenase [Mycobacterium tuberculosis], encoded by mymA (Rv3083); located in cytosol, cell wall (sensu Actinobacteria)
- (2R,3S,4S)-leucocyanidin + 2-oxoglutarate + oxygen => (4S)-2,3-dehydro-leucocyanidin + succinate + CO2 + H2O (EC 1.14.20.4; RXN-602)
   enzyme: (2R,3S,4S)-leucocyanidin dioxygenase [Arabidopsis thaliana], encoded by LDOX (At4g22880); cofactors: Fe2+
   enzyme: cyanidin synthase [Ginkgo biloba], encoded by ANS/FLS (Q6RIB1)
- marnerol + oxygen + a reduced [NADPH-hemoprotein reductase] => 23-hydroxymarnerol + an oxidized [NADPH-hemoprotein reductase] + H2O (EC 1.14.14.M30; RXN-19694)
   enzyme: marnerol 23-monooxygenase, gene not recorded (protein marneral 23-monooxygenase)
- 7-[(3S)-(3-amino-3-carboxypropyl)]-wyosine37 in tRNAPhe + 2-oxoglutarate + oxygen => 7-(2-hydroxy-3-amino-3-carboxypropyl)-wyosine37 in tRNAPhe + succinate + CO2 (EC 1.14.11.42; RXN-14538)
   enzyme: tRNAPhe (7-(3-amino-3-carboxypropyl)wyosine37-C2)-hydroxylase [Homo sapiens], encoded by TYW5 (A2RUC4); cofactors: Fe2+
- cellulose + oxygen + a reduced b-type cytochrome => a cellodextrin + 4-dehydro-β-D-glucosyl-[(1→4)-β-D-glucosyl]n + an oxidized b-type cytochrome + H2O (EC 1.14.99.56; RXN-18078)
   enzyme: lytic cellulose monooxygenase [Thermothelomyces thermophilus], encoded by LPMO9A (A0A0H4K9X4); cofactors: Cu2+
- 2-fluorobenzoate + NADH + H+ + oxygen => catechol + fluoride + NAD+ + CO2 (EC 1.14.12.13; RXN-10442)
   enzyme: 2-fluorobenzoate 1,2-dioxygenase [Burkholderia cepacia], encoded by cbdB (Q51602) + cbdA (Q51601) + cbdC (Q51603); cofactors: a [2Fe-2S] iron-sulfur cluster, FAD, Fe2+
- a 2-acyl-4,6-bisprenylphloroglucinol + oxygen + a reduced unknown electron carrier => an α bitter acid + H2O + an oxidized unknown electron carrier (EC 1.14.99.M4; RXN-18453)
   enzyme: deoxyhumulone oxidase, gene not recorded (protein 2-acyl-4,6-diprenylphloroglucinol hydroxylase)
- protoasukamycin + NADH + oxygen + H+ => 4-hydroxyprotoasukamycin + NAD+ + H2O (EC 1.14.13.215; RXN-17359)
   enzyme: protoasukamycin 4-monooxygenase [Streptomyces nodosus subsp. asukaensis], encoded by asuE1 (D7P5V0); cofactors: FMN
- 1,3-dinitrobenzene + oxygen + NADH => 4-nitrocatechol + nitrite + NAD+ (EC 1.14.12.23; RXN-16800)
   enzyme: 1,3-dinitrobenzene 1,2-dioxygenase [Comamonas sp. JS765], encoded by nbzAb (Q8RTL5) + nbzAd (Q8RTL3) + nbzAc (Q8RTL4); cofactors: a Rieske [2Fe-2S] iron-sulfur cluster, FAD
   enzyme: nitroarene dioxygenase [Comamonas sp. JS765], encoded by nbzAa
- an N,N-dimethyl-N'-phenylurea compound + 2 reduced ferredoxin [iron-sulfur] cluster + oxygen + 2 H+ => an N-methyl-N'-phenylurea compound + formaldehyde + 2 oxidized ferredoxin [iron-sulfur] cluster + H2O (EC 1.14.15.38; RXN-21353)
   enzyme: N,N-dimethyl phenylurea N-demethylase subunit alpha [Sphingobium sp. YBL2], encoded by pudmA (TZ53_25065)
   enzyme: N,N-dimethyl phenylurea N-demethylase subunit beta [Sphingobium sp. YBL2], encoded by pudmB (TZ53_25070)
- sitosterol + oxygen + a reduced [NADPH-hemoprotein reductase] => (22α)-hydroxy-sitosterol + H2O + an oxidized [NADPH-hemoprotein reductase] (EC 1.14.14.178; RXN-7876)
   enzyme: sitosterol hydroxylase [Arabidopsis thaliana], encoded by CYP90B1 (At3g50660)
- demethylspheroidene + 2 oxygen + 4 reduced ferredoxin [iron-sulfur] cluster + 4 H+ => demethylspheroidenone + 3 H2O + 4 oxidized ferredoxin [iron-sulfur] cluster (EC 1.14.15.9; RXN-10671)
   enzyme: demethylspheroidene monooxygenase [Rhodobacter capsulatus], encoded by crtA (RCAP_rcc00678)
- a flavanone + a reduced [NADPH-hemoprotein reductase] + oxygen => a flavone + an oxidized [NADPH-hemoprotein reductase] + 2 H2O (EC 1.14.19.76; RXN-19646)
   enzyme: flavone synthase II [Ocimum basilicum], encoded by CYP93B23 (M1L7D1)
   enzyme: flavone synthase II [Oryza sativa], encoded by CYP93G1 (Os04g0101400)
   enzyme: flavone synthase II, gene not recorded; inhibited by ancymidol, Fe2+
- an N3-methylcytosine in RNA + 2-oxoglutarate + oxygen => a cytosine in RNA + CO2 + formaldehyde + succinate + H+ (EC 1.14.11.54; RXN-21235)
   enzyme: Alpha-ketoglutarate-dependent dioxygenase AlkB [Escherichia coli], encoded by alkB (b2212); located in cytosol
- L-proline + 2-oxoglutarate + oxygen => trans-4-hydroxy-L-proline + succinate + CO2 (EC 1.14.11.57; RXN490-3641)
   enzyme: L-proline trans-4-hydroxylase, encoded by D78338 (O06499)
- (2S)-liquiritigenin + a reduced [NADPH-hemoprotein reductase] + oxygen => licodione + an oxidized [NADPH-hemoprotein reductase] + H2O + H+ (EC 1.14.14.140; 1.14.13.87-RXN)
   enzyme: licodione synthase, gene not recorded
